ginsenoside 20S-protopanaxatriol
Mus musculus, Comparative Toxicogenomics Database, MeSH C507965

Ginsenoside 20S-protopanaxatriol results in increased expression of mRNA:
- Nfe2l2, Ugt1a1 (PMID 22780686)

Ginsenoside 20S-protopanaxatriol results in increased secretion of protein:
- Lpl (PMID 8988629)
